[protein-PII] uridylyltransferase
Rhea reaction RHEA:13673

Enzyme classification: EC 2.7.7.59, [protein-PII] uridylyltransferase
Equation: [protein-PII]-L-tyrosine + UTP = [protein-PII]-uridylyl-L-tyrosine + diphosphate
Participants:
- [protein-PII]-L-tyrosine: GENERIC:12147; reactive part L-tyrosine residue (CHEBI:46858)
- UTP [UTP(4−)]: CHEBI:46398; formula C9H11N2O15P3, charge -4; SMILES O=c1ccn([C@@H]2O[C@H](COP(=O)([O-])OP(=O)([O-])OP(=O)([O-])[O-])[C@@H](O)[C@H]2O)c(=O)[nH]1
- [protein-PII]-uridylyl-L-tyrosine: GENERIC:12148; reactive part uridylyl-L-tyrosine residue (CHEBI:90602)
- diphosphate [diphosphate(3−)]: CHEBI:33019; formula HO7P2, charge -3; SMILES O=P([O-])([O-])OP(=O)([O-])O
Reaction SMILES (left to right): *N[C@@H](CC1=CC=C(O)C=C1)C(*)=O.O=C1C=CN([C@@H]2O[C@H](COP(=O)([O-])OP(=O)([O-])OP(=O)([O-])[O-])[C@@H](O)[C@H]2O)C(=O)N1>>*N[C@@H](CC1=CC=C(OP(=O)([O-])OC[C@H]2O[C@@H](N3C=CC(=O)NC3=O)[C@H](O)[C@@H]2O)C=C1)C(*)=O.O=P([O-])([O-])OP(=O)([O-])O
Status: approved, chemically balanced.
Gene Ontology function: GO:0008773 [protein-PII] uridylyltransferase activity
Cross-references: EcoCyc URITRANS-RXN; MetaCyc URITRANS-RXN; KEGG R04733

Enzymes curated in Swiss-Prot (188 proteins, 188 organisms):
- Azospirillum brasilense: glnD, Bifunctional uridylyltransferase/uridylyl-removing enzyme (Q8RQD1; experimental; PMID:18392451)
- Acinetobacter baumannii (strain AB0057): glnD, Bifunctional uridylyltransferase/uridylyl-removing enzyme (B7I420; by sequence model)
- Acinetobacter baumannii (strain AB307-0294): glnD, Bifunctional uridylyltransferase/uridylyl-removing enzyme (B7H3W7; by sequence model)
- Acinetobacter baumannii (strain ACICU): glnD, Bifunctional uridylyltransferase/uridylyl-removing enzyme (B2HYT7; by sequence model)
- Acinetobacter baumannii (strain ATCC 17978 / DSM 105126 / CIP 53.77 / LMG 1025 / NCDC KC755 / 5377): glnD, Bifunctional uridylyltransferase/uridylyl-removing enzyme (A3M4Q8; by sequence model)
- Acinetobacter baumannii (strain AYE): glnD, Bifunctional uridylyltransferase/uridylyl-removing enzyme (B0VC63; by sequence model)
- Acinetobacter baumannii (strain SDF): glnD, Bifunctional uridylyltransferase/uridylyl-removing enzyme (B0VR80; by sequence model)
- Acinetobacter baylyi (strain ATCC 33305 / BD413 / ADP1): glnD, Bifunctional uridylyltransferase/uridylyl-removing enzyme (Q6FAM5; by sequence model)
- Agrobacterium fabrum (strain C58 / ATCC 33970) (Agrobacterium tumefaciens (strain C58)): glnD, Bifunctional uridylyltransferase/uridylyl-removing enzyme (Q8UIF1; by sequence model)
- Aliivibrio fischeri (strain ATCC 700601 / ES114) (Vibrio fischeri): glnD, Bifunctional uridylyltransferase/uridylyl-removing enzyme (Q9XC07; by sequence model)
- Aliivibrio fischeri (strain MJ11) (Vibrio fischeri): glnD, Bifunctional uridylyltransferase/uridylyl-removing enzyme (B5F9X8; by sequence model)
- Aromatoleum aromaticum (strain DSM 19018 / LMG 30748 / EbN1) (Azoarcus sp. (strain EbN1)): glnD, Bifunctional uridylyltransferase/uridylyl-removing enzyme (Q5NZH8; by sequence model)
- Azotobacter vinelandii: glnD, Bifunctional uridylyltransferase/uridylyl-removing enzyme (P36223; by sequence model)
- Azotobacter vinelandii (strain DJ / ATCC BAA-1303): glnD, Bifunctional uridylyltransferase/uridylyl-removing enzyme (C1DSU8; by sequence model)
- Bordetella avium (strain 197N): glnD, Bifunctional uridylyltransferase/uridylyl-removing enzyme (Q2L165; by sequence model)
- Bordetella bronchiseptica (strain ATCC BAA-588 / NCTC 13252 / RB50) (Alcaligenes bronchisepticus): glnD, Bifunctional uridylyltransferase/uridylyl-removing enzyme (Q7WJ96; by sequence model)
- Bordetella parapertussis (strain 12822 / ATCC BAA-587 / NCTC 13253): glnD, Bifunctional uridylyltransferase/uridylyl-removing enzyme (Q7WA62; by sequence model)
- Bordetella pertussis (strain Tohama I / ATCC BAA-589 / NCTC 13251): glnD, Bifunctional uridylyltransferase/uridylyl-removing enzyme (Q7VYD2; by sequence model)
- Bradyrhizobium diazoefficiens (strain JCM 10833 / BCRC 13528 / IAM 13628 / NBRC 14792 / USDA 110): glnD, Bifunctional uridylyltransferase/uridylyl-removing enzyme (Q89VX9; by sequence model)
- Bradyrhizobium sp. (strain BTAi1 / ATCC BAA-1182): glnD, Bifunctional uridylyltransferase/uridylyl-removing enzyme (A5ETJ9; by sequence model)
- Bradyrhizobium sp. (strain ORS 278): glnD, Bifunctional uridylyltransferase/uridylyl-removing enzyme (A4YKP3; by sequence model)
- Brucella abortus (strain 2308): glnD, Bifunctional uridylyltransferase/uridylyl-removing enzyme (Q2YNZ1; by sequence model)
- Brucella abortus (strain S19): glnD, Bifunctional uridylyltransferase/uridylyl-removing enzyme (B2S8D8; by sequence model)
- Brucella abortus biovar 1 (strain 9-941): glnD, Bifunctional uridylyltransferase/uridylyl-removing enzyme (Q57FN0; by sequence model)
- Brucella anthropi (strain ATCC 49188 / DSM 6882 / CCUG 24695 / JCM 21032 / LMG 3331 / NBRC 15819 / NCTC 12168 / Alc 37) (Ochrobactrum anthropi): glnD, Bifunctional uridylyltransferase/uridylyl-removing enzyme (A6WV84; by sequence model)
- Brucella melitensis biotype 1 (strain ATCC 23456 / CCUG 17765 / NCTC 10094 / 16M): glnD, Bifunctional uridylyltransferase/uridylyl-removing enzyme (Q8YES3; by sequence model)
- Brucella melitensis biotype 2 (strain ATCC 23457): glnD, Bifunctional uridylyltransferase/uridylyl-removing enzyme (C0RGK0; by sequence model)
- Brucella ovis (strain ATCC 25840 / 63/290 / NCTC 10512): glnD, Bifunctional uridylyltransferase/uridylyl-removing enzyme (A5VN81; by sequence model)
- Brucella suis (strain ATCC 23445 / NCTC 10510): glnD, Bifunctional uridylyltransferase/uridylyl-removing enzyme (B0CIQ3; by sequence model)
- Brucella suis biovar 1 (strain 1330): glnD, Bifunctional uridylyltransferase/uridylyl-removing enzyme (Q8G312; by sequence model)
- Burkholderia ambifaria (strain MC40-6): glnD, Bifunctional uridylyltransferase/uridylyl-removing enzyme (B1YS76; by sequence model)
- Burkholderia lata (strain ATCC 17760 / DSM 23089 / LMG 22485 / NCIMB 9086 / R18194 / 383): glnD, Bifunctional uridylyltransferase/uridylyl-removing enzyme (Q39F41; by sequence model)
- Burkholderia mallei (strain ATCC 23344): glnD, Bifunctional uridylyltransferase/uridylyl-removing enzyme (Q62JC2; by sequence model)
- Burkholderia mallei (strain NCTC 10229): glnD, Bifunctional uridylyltransferase/uridylyl-removing enzyme (A2SB69; by sequence model)
- Burkholderia mallei (strain NCTC 10247): glnD, Bifunctional uridylyltransferase/uridylyl-removing enzyme (A3MKU6; by sequence model)
- Burkholderia mallei (strain SAVP1): glnD, Bifunctional uridylyltransferase/uridylyl-removing enzyme (A1V572; by sequence model)
- Burkholderia orbicola (strain AU 1054): glnD, Bifunctional uridylyltransferase/uridylyl-removing enzyme (Q1BHI4; by sequence model)
- Burkholderia orbicola (strain MC0-3): glnD, Bifunctional uridylyltransferase/uridylyl-removing enzyme (B1JUF2; by sequence model)
- Burkholderia pseudomallei (strain 1106a): glnD, Bifunctional uridylyltransferase/uridylyl-removing enzyme (A3NWN4; by sequence model)
- Burkholderia pseudomallei (strain 1710b): glnD, Bifunctional uridylyltransferase/uridylyl-removing enzyme (Q3JR26; by sequence model)
- Burkholderia pseudomallei (strain 668): glnD, Bifunctional uridylyltransferase/uridylyl-removing enzyme (A3NAV0; by sequence model)
- Burkholderia pseudomallei (strain K96243): glnD, Bifunctional uridylyltransferase/uridylyl-removing enzyme (Q63T10; by sequence model)
- Burkholderia thailandensis (strain ATCC 700388 / DSM 13276 / CCUG 48851 / CIP 106301 / E264): glnD, Bifunctional uridylyltransferase/uridylyl-removing enzyme (Q2SX00; by sequence model)
- Burkholderia vietnamiensis (strain G4 / LMG 22486) (Burkholderia cepacia (strain R1808)): glnD, Bifunctional uridylyltransferase/uridylyl-removing enzyme (A4JF78; by sequence model)
- Caulobacter vibrioides (strain ATCC 19089 / CIP 103742 / CB 15) (Caulobacter crescentus): glnD, Bifunctional uridylyltransferase/uridylyl-removing enzyme (Q9AC53; by sequence model)
- Caulobacter vibrioides (strain NA1000 / CB15N) (Caulobacter crescentus): glnD, Bifunctional uridylyltransferase/uridylyl-removing enzyme (B8GWX0; by sequence model)
- Cereibacter sphaeroides (strain ATCC 17023 / DSM 158 / JCM 6121 / CCUG 31486 / LMG 2827 / NBRC 12203 / NCIMB 8253 / ATH 2.4.1.) (Rhodobacter sphaeroides): glnD, Bifunctional uridylyltransferase/uridylyl-removing enzyme (Q3J5H6; by sequence model)
- Chromobacterium violaceum (strain ATCC 12472 / DSM 30191 / JCM 1249 / CCUG 213 / NBRC 12614 / NCIMB 9131 / NCTC 9757 / MK): glnD, Bifunctional uridylyltransferase/uridylyl-removing enzyme (Q7NTY6; by sequence model)
- Citrobacter koseri (strain ATCC BAA-895 / CDC 4225-83 / SGSC4696): glnD, Bifunctional uridylyltransferase/uridylyl-removing enzyme (A8ALC3; by sequence model)
- Colwellia psychrerythraea (strain 34H / ATCC BAA-681) (Vibrio psychroerythus): glnD, Bifunctional uridylyltransferase/uridylyl-removing enzyme (Q485H4; by sequence model)
- Corynebacterium glutamicum (strain ATCC 13032 / DSM 20300 / JCM 1318 / BCRC 11384 / CCUG 27702 / LMG 3730 / NBRC 12168 / NCIMB 10025 / NRRL B-2784 / 534): glnD, Bifunctional uridylyltransferase/uridylyl-removing enzyme (Q9X706)
- Cronobacter sakazakii (strain ATCC BAA-894) (Enterobacter sakazakii): glnD, Bifunctional uridylyltransferase/uridylyl-removing enzyme (A7MGS0; by sequence model)
- Cupriavidus metallidurans (strain ATCC 43123 / DSM 2839 / NBRC 102507 / CH34) (Ralstonia metallidurans): glnD, Bifunctional uridylyltransferase/uridylyl-removing enzyme (Q1LNG0; by sequence model)
- Cupriavidus pinatubonensis (strain JMP 134 / LMG 1197) (Cupriavidus necator (strain JMP 134)): glnD, Bifunctional uridylyltransferase/uridylyl-removing enzyme (Q470D5; by sequence model)
- Dechloromonas aromatica (strain RCB): glnD, Bifunctional uridylyltransferase/uridylyl-removing enzyme (Q47F95; by sequence model)
- Ectopseudomonas mendocina (strain ymp) (Pseudomonas mendocina): glnD, Bifunctional uridylyltransferase/uridylyl-removing enzyme (A4XWU3; by sequence model)
- Erythrobacter litoralis (strain HTCC2594): glnD, Bifunctional uridylyltransferase/uridylyl-removing enzyme (Q2N784; by sequence model)
- Escherichia coli (strain 55989 / EAEC): glnD, Bifunctional uridylyltransferase/uridylyl-removing enzyme (B7LGM7; by sequence model)
- Escherichia coli (strain ATCC 8739 / DSM 1576 / NBRC 3972 / NCIMB 8545 / WDCM 00012 / Crooks): glnD, Bifunctional uridylyltransferase/uridylyl-removing enzyme (B1IQH4; by sequence model)
- Escherichia coli (strain K12 / DH10B): glnD, Bifunctional uridylyltransferase/uridylyl-removing enzyme (B1XD36; by sequence model)
- Escherichia coli (strain K12 / MC4100 / BW2952): glnD, Bifunctional uridylyltransferase/uridylyl-removing enzyme (C4ZRQ9; by sequence model)
- Escherichia coli (strain K12): glnD, Bifunctional uridylyltransferase/uridylyl-removing enzyme (P27249; by sequence model)
- Escherichia coli (strain SE11): glnD, Bifunctional uridylyltransferase/uridylyl-removing enzyme (B6HZE1; by sequence model)
- Escherichia coli (strain SMS-3-5 / SECEC): glnD, Bifunctional uridylyltransferase/uridylyl-removing enzyme (B1LGW8; by sequence model)
- Escherichia coli (strain UTI89 / UPEC): glnD, Bifunctional uridylyltransferase/uridylyl-removing enzyme (Q1RG23; by sequence model)
- Escherichia coli O127:H6 (strain E2348/69 / EPEC): glnD, Bifunctional uridylyltransferase/uridylyl-removing enzyme (B7UIL2; by sequence model)
- Escherichia coli O139:H28 (strain E24377A / ETEC): glnD, Bifunctional uridylyltransferase/uridylyl-removing enzyme (A7ZHQ7; by sequence model)
- Escherichia coli O157:H7: glnD, Bifunctional uridylyltransferase/uridylyl-removing enzyme (Q8X8Y6; by sequence model)
- Escherichia coli O157:H7 (strain EC4115 / EHEC): glnD, Bifunctional uridylyltransferase/uridylyl-removing enzyme (B5Z0E5; by sequence model)
- Escherichia coli O17:K52:H18 (strain UMN026 / ExPEC): glnD, Bifunctional uridylyltransferase/uridylyl-removing enzyme (B7N834; by sequence model)
- Escherichia coli O1:K1 / APEC: glnD, Bifunctional uridylyltransferase/uridylyl-removing enzyme (A1A7L1; by sequence model)
- Escherichia coli O45:K1 (strain S88 / ExPEC): glnD, Bifunctional uridylyltransferase/uridylyl-removing enzyme (B7MBE8; by sequence model)
- Escherichia coli O6:H1 (strain CFT073 / ATCC 700928 / UPEC): glnD, Bifunctional uridylyltransferase/uridylyl-removing enzyme (Q8CY19; by sequence model)
- Escherichia coli O6:K15:H31 (strain 536 / UPEC): glnD, Bifunctional uridylyltransferase/uridylyl-removing enzyme (Q0TLG6; by sequence model)
- Escherichia coli O7:K1 (strain IAI39 / ExPEC): glnD, Bifunctional uridylyltransferase/uridylyl-removing enzyme (B7NIC8; by sequence model)
- Escherichia coli O8 (strain IAI1): glnD, Bifunctional uridylyltransferase/uridylyl-removing enzyme (B7M1A6; by sequence model)
- Escherichia coli O81 (strain ED1a): glnD, Bifunctional uridylyltransferase/uridylyl-removing enzyme (B7MP27; by sequence model)
- Escherichia coli O9:H4 (strain HS): glnD, Bifunctional uridylyltransferase/uridylyl-removing enzyme (A7ZWB3; by sequence model)
- Escherichia fergusonii (strain ATCC 35469 / DSM 13698 / CCUG 18766 / IAM 14443 / JCM 21226 / LMG 7866 / NBRC 102419 / NCTC 12128 / CDC 0568-73): glnD, Bifunctional uridylyltransferase/uridylyl-removing enzyme (B7LWA6; by sequence model)
- Gillisella ampelina (strain ATCC BAA-846 / DSM 112012 / S4) (Agrobacterium vitis): glnD, Bifunctional uridylyltransferase/uridylyl-removing enzyme (B9JZI2; by sequence model)
- Gluconobacter oxydans (strain 621H) (Gluconobacter suboxydans): glnD, Bifunctional uridylyltransferase/uridylyl-removing enzyme (Q5FPT6; by sequence model)
- Haemophilus influenzae (strain 86-028NP): glnD, Bifunctional uridylyltransferase/uridylyl-removing enzyme (Q4QJM6; by sequence model)
- Haemophilus influenzae (strain ATCC 51907 / DSM 11121 / KW20 / Rd): glnD, Bifunctional uridylyltransferase/uridylyl-removing enzyme (P43919; by sequence model)
- Haemophilus influenzae (strain PittEE): glnD, Bifunctional uridylyltransferase/uridylyl-removing enzyme (A5UBF9; by sequence model)
- Hydrogenovibrio crunogenus (strain DSM 25203 / XCL-2) (Thiomicrospira crunogena): glnD, Bifunctional uridylyltransferase/uridylyl-removing enzyme (Q31G41; by sequence model)
- Idiomarina loihiensis (strain ATCC BAA-735 / DSM 15497 / L2-TR): glnD, Bifunctional uridylyltransferase/uridylyl-removing enzyme (Q5QXT0; by sequence model)
- Klebsiella oxytoca: glnD, Bifunctional uridylyltransferase/uridylyl-removing enzyme (P41393; by sequence model)
- Legionella pneumophila (strain Corby): glnD, Bifunctional uridylyltransferase/uridylyl-removing enzyme (A5ICM0; by sequence model)
- Legionella pneumophila (strain Lens): glnD, Bifunctional uridylyltransferase/uridylyl-removing enzyme (Q5WVX6; by sequence model)
- Legionella pneumophila (strain Paris): glnD, Bifunctional uridylyltransferase/uridylyl-removing enzyme (Q5X4J1; by sequence model)
- Legionella pneumophila subsp. pneumophila (strain Philadelphia 1 / ATCC 33152 / DSM 7513): glnD, Bifunctional uridylyltransferase/uridylyl-removing enzyme (Q5ZUS2; by sequence model)
- Mannheimia succiniciproducens (strain KCTC 0769BP / MBEL55E): glnD, Bifunctional uridylyltransferase/uridylyl-removing enzyme (Q65SZ8; by sequence model)
- Mesorhizobium japonicum (strain LMG 29417 / CECT 9101 / MAFF 303099) (Mesorhizobium loti (strain MAFF 303099)): glnD, Bifunctional uridylyltransferase/uridylyl-removing enzyme (Q98C27; by sequence model)
- Methylococcus capsulatus (strain ATCC 33009 / NCIMB 11132 / Bath): glnD, Bifunctional uridylyltransferase/uridylyl-removing enzyme (Q60BB2; by sequence model)
- Mycobacterium tuberculosis (strain ATCC 25177 / H37Ra): glnD, Bifunctional uridylyltransferase/uridylyl-removing enzyme (A5U6S3; by sequence model)
- Mycobacterium tuberculosis (strain ATCC 25618 / H37Rv): glnD, Bifunctional uridylyltransferase/uridylyl-removing enzyme (P9WN29; by sequence model)
- Mycobacterium tuberculosis (strain CDC 1551 / Oshkosh): glnD, Bifunctional uridylyltransferase/uridylyl-removing enzyme (P9WN28; by sequence model)
- Neisseria gonorrhoeae (strain ATCC 700825 / FA 1090): glnD, Bifunctional uridylyltransferase/uridylyl-removing enzyme (Q5F8H5; by sequence model)
- Neisseria gonorrhoeae (strain NCCP11945): glnD, Bifunctional uridylyltransferase/uridylyl-removing enzyme (B4RLK3; by sequence model)
- Neisseria meningitidis serogroup A / serotype 4A (strain DSM 15465 / Z2491): glnD, Bifunctional uridylyltransferase/uridylyl-removing enzyme (Q9JUC9; by sequence model)
- Neisseria meningitidis serogroup B (strain ATCC BAA-335 / MC58): glnD, Bifunctional uridylyltransferase/uridylyl-removing enzyme (Q9JZB4; by sequence model)
- Neisseria meningitidis serogroup C (strain 053442): glnD, Bifunctional uridylyltransferase/uridylyl-removing enzyme (A9LZ86; by sequence model)
- Neisseria meningitidis serogroup C / serotype 2a (strain ATCC 700532 / DSM 15464 / FAM18): glnD, Bifunctional uridylyltransferase/uridylyl-removing enzyme (A1KU16; by sequence model)
- Nitrobacter hamburgensis (strain DSM 10229 / NCIMB 13809 / X14): glnD, Bifunctional uridylyltransferase/uridylyl-removing enzyme (Q1QRM1; by sequence model)
- Nitrobacter winogradskyi (strain ATCC 25391 / DSM 10237 / CIP 104748 / NCIMB 11846 / Nb-255): glnD, Bifunctional uridylyltransferase/uridylyl-removing enzyme (Q3SWE0; by sequence model)
- Nitrosococcus oceani (strain ATCC 19707 / BCRC 17464 / JCM 30415 / NCIMB 11848 / C-107): glnD, Bifunctional uridylyltransferase/uridylyl-removing enzyme (Q3JCX7; by sequence model)
- Nitrosospira multiformis (strain ATCC 25196 / NCIMB 11849 / C 71): glnD, Bifunctional uridylyltransferase/uridylyl-removing enzyme (Q2Y5Q1; by sequence model)
- Novosphingobium aromaticivorans (strain ATCC 700278 / DSM 12444 / CCUG 56034 / CIP 105152 / NBRC 16084 / F199): glnD, Bifunctional uridylyltransferase/uridylyl-removing enzyme (Q2GAJ4; by sequence model)
- Pasteurella multocida (strain Pm70): glnD, Bifunctional uridylyltransferase/uridylyl-removing enzyme (Q9CNH1; by sequence model)
- Pectobacterium atrosepticum (strain SCRI 1043 / ATCC BAA-672) (Erwinia carotovora subsp. atroseptica): glnD, Bifunctional uridylyltransferase/uridylyl-removing enzyme (Q6D8E5; by sequence model)
- Pectobacterium carotovorum subsp. carotovorum (strain PC1): glnD, Bifunctional uridylyltransferase/uridylyl-removing enzyme (C6DAI1; by sequence model)
- Phenylobacterium zucineum (strain HLK1): glnD, Bifunctional uridylyltransferase/uridylyl-removing enzyme (B4RC79; by sequence model)
- Photobacterium profundum (strain SS9): glnD, Bifunctional uridylyltransferase/uridylyl-removing enzyme (Q6LN22; by sequence model)
- Photorhabdus laumondii subsp. laumondii (strain DSM 15139 / CIP 105565 / TT01) (Photorhabdus luminescens subsp. laumondii): glnD, Bifunctional uridylyltransferase/uridylyl-removing enzyme (Q7N8P9; by sequence model)
- Pseudoalteromonas translucida (strain TAC 125): glnD, Bifunctional uridylyltransferase/uridylyl-removing enzyme (Q3IIZ7; by sequence model)
- Pseudomonas aeruginosa (strain ATCC 15692 / DSM 22644 / CIP 104116 / JCM 14847 / LMG 12228 / 1C / PRS 101 / PAO1): glnD, Bifunctional uridylyltransferase/uridylyl-removing enzyme (Q9Z9H0; by sequence model)
- Pseudomonas aeruginosa (strain LESB58): glnD, Bifunctional uridylyltransferase/uridylyl-removing enzyme (B7V7F5; by sequence model)
- Pseudomonas aeruginosa (strain UCBPP-PA14): glnD, Bifunctional uridylyltransferase/uridylyl-removing enzyme (Q02RD0; by sequence model)
- Pseudomonas entomophila (strain DSM 28517 / CCUG 61470 / CECT 7985 / L48): glnD, Bifunctional uridylyltransferase/uridylyl-removing enzyme (Q1I624; by sequence model)
- Pseudomonas fluorescens (strain ATCC BAA-477 / NRRL B-23932 / Pf-5): glnD, Bifunctional uridylyltransferase/uridylyl-removing enzyme (Q4KHH8; by sequence model)
- Pseudomonas fluorescens (strain Pf0-1): glnD, Bifunctional uridylyltransferase/uridylyl-removing enzyme (Q3KHB4; by sequence model)
- Pseudomonas fluorescens (strain SBW25): glnD, Bifunctional uridylyltransferase/uridylyl-removing enzyme (C3K5E4; by sequence model)
- Pseudomonas paraeruginosa (strain DSM 24068 / PA7) (Pseudomonas aeruginosa (strain PA7)): glnD, Bifunctional uridylyltransferase/uridylyl-removing enzyme (A6V1D0; by sequence model)
- Pseudomonas putida (strain ATCC 47054 / DSM 6125 / CFBP 8728 / NCIMB 11950 / KT2440): glnD, Bifunctional uridylyltransferase/uridylyl-removing enzyme (Q88MI2; by sequence model)
- Pseudomonas putida (strain ATCC 700007 / DSM 6899 / JCM 31910 / BCRC 17059 / LMG 24140 / F1): glnD, Bifunctional uridylyltransferase/uridylyl-removing enzyme (A5W852; by sequence model)
- Pseudomonas putida (strain GB-1): glnD, Bifunctional uridylyltransferase/uridylyl-removing enzyme (B0KS97; by sequence model)
- Pseudomonas putida (strain W619): glnD, Bifunctional uridylyltransferase/uridylyl-removing enzyme (B1JBR2; by sequence model)
- Pseudomonas savastanoi pv. phaseolicola (strain 1448A / Race 6) (Pseudomonas syringae pv. phaseolicola (strain 1448A / Race 6)): glnD, Bifunctional uridylyltransferase/uridylyl-removing enzyme (Q48F57; by sequence model)
- Pseudomonas syringae pv. syringae (strain B728a): glnD, Bifunctional uridylyltransferase/uridylyl-removing enzyme (Q4ZWT0; by sequence model)
- Pseudomonas syringae pv. tomato (strain ATCC BAA-871 / DC3000): glnD, Bifunctional uridylyltransferase/uridylyl-removing enzyme (Q886P5; by sequence model)
- Psychrobacter arcticus (strain DSM 17307 / VKM B-2377 / 273-4): glnD, Bifunctional uridylyltransferase/uridylyl-removing enzyme (Q4FUP5; by sequence model)
- Psychrobacter cryohalolentis (strain ATCC BAA-1226 / DSM 17306 / VKM B-2378 / K5): glnD, Bifunctional uridylyltransferase/uridylyl-removing enzyme (Q1QDM9; by sequence model)
- Psychrobacter sp. (strain PRwf-1): glnD, Bifunctional uridylyltransferase/uridylyl-removing enzyme (A5WCX0; by sequence model)
- Ralstonia nicotianae (strain ATCC BAA-1114 / GMI1000) (Ralstonia solanacearum): glnD, Bifunctional uridylyltransferase/uridylyl-removing enzyme (Q8XZJ3; by sequence model)
- Rhizobium leguminosarum bv. viciae: glnD, Bifunctional uridylyltransferase/uridylyl-removing enzyme (Q9RAE4; by sequence model)
- Rhizobium meliloti (strain 1021) (Ensifer meliloti) (Sinorhizobium meliloti): glnD, Bifunctional uridylyltransferase/uridylyl-removing enzyme (P56884; by sequence model)
- Rhizobium tropici: glnD, Bifunctional uridylyltransferase/uridylyl-removing enzyme (Q53245; by sequence model)
- Rhodopseudomonas palustris (strain ATCC BAA-98 / CGA009): glnD, Bifunctional uridylyltransferase/uridylyl-removing enzyme (P62223; by sequence model)
- Rhodospirillum rubrum (strain ATCC 11170 / ATH 1.1.1 / DSM 467 / LMG 4362 / NCIMB 8255 / S1): glnD, Bifunctional uridylyltransferase/uridylyl-removing enzyme (Q2RNG2; by sequence model)
- Ruegeria pomeroyi (strain ATCC 700808 / DSM 15171 / DSS-3) (Silicibacter pomeroyi): glnD, Bifunctional uridylyltransferase/uridylyl-removing enzyme (Q5LWE5; by sequence model)
- Salmonella agona (strain SL483): glnD, Bifunctional uridylyltransferase/uridylyl-removing enzyme (B5F8S8; by sequence model)
- Salmonella arizonae (strain ATCC BAA-731 / CDC346-86 / RSK2980): glnD, Bifunctional uridylyltransferase/uridylyl-removing enzyme (A9MPJ5; by sequence model)
- Salmonella choleraesuis (strain SC-B67): glnD, Bifunctional uridylyltransferase/uridylyl-removing enzyme (Q57T41; by sequence model)
- Salmonella dublin (strain CT_02021853): glnD, Bifunctional uridylyltransferase/uridylyl-removing enzyme (B5FJ14; by sequence model)
- Salmonella enteritidis PT4 (strain P125109): glnD, Bifunctional uridylyltransferase/uridylyl-removing enzyme (B5R3H9; by sequence model)
- Salmonella gallinarum (strain 287/91 / NCTC 13346): glnD, Bifunctional uridylyltransferase/uridylyl-removing enzyme (B5RHF2; by sequence model)
- Salmonella heidelberg (strain SL476): glnD, Bifunctional uridylyltransferase/uridylyl-removing enzyme (B4TK42; by sequence model)
- Salmonella newport (strain SL254): glnD, Bifunctional uridylyltransferase/uridylyl-removing enzyme (B4SUZ6; by sequence model)
- Salmonella paratyphi A (strain AKU_12601): glnD, Bifunctional uridylyltransferase/uridylyl-removing enzyme (B5BL94; by sequence model)
- Salmonella paratyphi A (strain ATCC 9150 / SARB42): glnD, Bifunctional uridylyltransferase/uridylyl-removing enzyme (Q5PD56; by sequence model)
- Salmonella schwarzengrund (strain CVM19633): glnD, Bifunctional uridylyltransferase/uridylyl-removing enzyme (B4TXR9; by sequence model)
- Salmonella typhi: glnD, Bifunctional uridylyltransferase/uridylyl-removing enzyme (Q8Z9A7; by sequence model)
- Salmonella typhimurium (strain LT2 / SGSC1412 / ATCC 700720): glnD, Bifunctional uridylyltransferase/uridylyl-removing enzyme (P23679; by sequence model)
- Serratia proteamaculans (strain 568): glnD, Bifunctional uridylyltransferase/uridylyl-removing enzyme (A8GIE8; by sequence model)
- Shewanella oneidensis (strain ATCC 700550 / JCM 31522 / CIP 106686 / LMG 19005 / NCIMB 14063 / MR-1): glnD, Bifunctional uridylyltransferase/uridylyl-removing enzyme (Q8EGH8; by sequence model)
- Shigella boydii serotype 18 (strain CDC 3083-94 / BS512): glnD, Bifunctional uridylyltransferase/uridylyl-removing enzyme (B2U309; by sequence model)
- Shigella boydii serotype 4 (strain Sb227): glnD, Bifunctional uridylyltransferase/uridylyl-removing enzyme (Q325X3; by sequence model)
- Shigella dysenteriae serotype 1 (strain Sd197): glnD, Bifunctional uridylyltransferase/uridylyl-removing enzyme (Q32JU2; by sequence model)
- Shigella flexneri: glnD, Bifunctional uridylyltransferase/uridylyl-removing enzyme (Q83MD4; by sequence model)
- Shigella flexneri serotype 5b (strain 8401): glnD, Bifunctional uridylyltransferase/uridylyl-removing enzyme (Q0T842; by sequence model)
- Shigella sonnei (strain Ss046): glnD, Bifunctional uridylyltransferase/uridylyl-removing enzyme (Q3Z5J1; by sequence model)
- Sinorhizobium medicae (strain WSM419) (Ensifer medicae): glnD, Bifunctional uridylyltransferase/uridylyl-removing enzyme (A6U5G1; by sequence model)
- Sodalis glossinidius (strain morsitans): glnD, Bifunctional uridylyltransferase/uridylyl-removing enzyme (Q2NRK5; by sequence model)
- Streptomyces coelicolor (strain ATCC BAA-471 / A3(2) / M145): glnD, Bifunctional uridylyltransferase/uridylyl-removing enzyme (O69873; by sequence model)
- Stutzerimonas stutzeri (strain A1501) (Pseudomonas stutzeri): glnD, Bifunctional uridylyltransferase/uridylyl-removing enzyme (A4VJR9; by sequence model)
- Thiobacillus denitrificans (strain ATCC 25259 / T1): glnD, Bifunctional uridylyltransferase/uridylyl-removing enzyme (Q3SKP1; by sequence model)
- Vibrio atlanticus (strain LGP32) (Vibrio splendidus (strain Mel32)): glnD, Bifunctional uridylyltransferase/uridylyl-removing enzyme (B7VIS0; by sequence model)
- Vibrio campbellii (strain ATCC BAA-1116): glnD, Bifunctional uridylyltransferase/uridylyl-removing enzyme (A7N1X9; by sequence model)
- Vibrio cholerae serotype O1 (strain ATCC 39315 / El Tor Inaba N16961): glnD, Bifunctional uridylyltransferase/uridylyl-removing enzyme (Q9KPV0; by sequence model)
- Vibrio parahaemolyticus serotype O3:K6 (strain RIMD 2210633): glnD, Bifunctional uridylyltransferase/uridylyl-removing enzyme (Q87MD6; by sequence model)
- Vibrio vulnificus (strain CMCP6): glnD, Bifunctional uridylyltransferase/uridylyl-removing enzyme (Q8DBG3; by sequence model)
- Vibrio vulnificus (strain YJ016): glnD, Bifunctional uridylyltransferase/uridylyl-removing enzyme (Q7MIF8; by sequence model)
- Xanthomonas campestris pv. campestris (strain 8004): glnD, Bifunctional uridylyltransferase/uridylyl-removing enzyme (Q4USS0; by sequence model)
- Xanthomonas campestris pv. campestris (strain ATCC 33913 / DSM 3586 / NCPPB 528 / LMG 568 / P 25): glnD, Bifunctional uridylyltransferase/uridylyl-removing enzyme (Q8PAU4; by sequence model)
- Xanthomonas campestris pv. campestris (strain B100): glnD, Bifunctional uridylyltransferase/uridylyl-removing enzyme (B0RW57; by sequence model)
- Xanthomonas citri pv. citri (strain 306): glnD, Bifunctional uridylyltransferase/uridylyl-removing enzyme (Q8PMJ8; by sequence model)
- Xanthomonas euvesicatoria pv. vesicatoria (strain 85-10) (Xanthomonas campestris pv. vesicatoria): glnD, Bifunctional uridylyltransferase/uridylyl-removing enzyme (Q3BVJ6; by sequence model)
- Xanthomonas oryzae pv. oryzae (strain KACC10331 / KXO85): glnD, Bifunctional uridylyltransferase/uridylyl-removing enzyme (Q5H1D3; by sequence model)
- Xanthomonas oryzae pv. oryzae (strain MAFF 311018): glnD, Bifunctional uridylyltransferase/uridylyl-removing enzyme (Q2P497; by sequence model)
- Yersinia enterocolitica serotype O:8 / biotype 1B (strain NCTC 13174 / 8081): glnD, Bifunctional uridylyltransferase/uridylyl-removing enzyme (A1JP85; by sequence model)
- Yersinia pestis: glnD, Bifunctional uridylyltransferase/uridylyl-removing enzyme (Q8ZH68; by sequence model)
- Yersinia pestis (strain Pestoides F): glnD, Bifunctional uridylyltransferase/uridylyl-removing enzyme (A4TL94; by sequence model)
- Yersinia pestis bv. Antiqua (strain Angola): glnD, Bifunctional uridylyltransferase/uridylyl-removing enzyme (A9R397; by sequence model)
- Yersinia pestis bv. Antiqua (strain Antiqua): glnD, Bifunctional uridylyltransferase/uridylyl-removing enzyme (Q1CAN8; by sequence model)
- Yersinia pestis bv. Antiqua (strain Nepal516): glnD, Bifunctional uridylyltransferase/uridylyl-removing enzyme (Q1CFE4; by sequence model)
- Yersinia pseudotuberculosis serotype I (strain IP32953): glnD, Bifunctional uridylyltransferase/uridylyl-removing enzyme (Q667I7; by sequence model)
- Yersinia pseudotuberculosis serotype O:1b (strain IP 31758): glnD, Bifunctional uridylyltransferase/uridylyl-removing enzyme (A7FFG7; by sequence model)
- Zymomonas mobilis subsp. mobilis (strain ATCC 31821 / ZM4 / CP4): glnD, Bifunctional uridylyltransferase/uridylyl-removing enzyme (Q5NPH0; by sequence model)

Literature: PMID:17553696, PMID:6130097, PMID:8412694
